actinomycin D biosynthesis

Organisms with evidence: Streptomyces anulatus, Streptosporangium sibiricum, Streptomyces antibioticus
Source: MetaCyc
The source copy stores no step order; order and directions below are inferred from shared metabolites.

Identifier: PWY-7718
Synonyms: actinomycin C1 biosynthesis
Pathway class: Antibiotic Biosynthesis
Expected taxonomic range: Micromonosporineae; Streptomycineae

Steps:
1. 3-hydroxy-4-methylanthranilate + ATP + H+ => 3-hydroxy-4-methylanthranilyl-adenylate + diphosphate (EC 2.7.7.97; RXN-17074)
   enzyme: 3-hydroxy-4-methylanthranilate adenylyltransferase [Streptomyces anulatus], encoded by acmA (D6R238)
   enzyme: 3-hydroxy-4-methylanthranilate adenylyltransferase [Streptosporangium sibiricum], encoded by sibE (C0LTL9); cofactors: Mg2+
2. 3-hydroxy-4-methylanthranilyl-adenylate + a holo-[AcmD acyl-carrier protein] => a 3-hydroxy-4-methyl-anthranilyl-[AcmD acyl-carrier protein] + AMP + H+ (RXN-17075)
   enzyme: 3-hydroxy-4-methyl-anthranilate carrier protein [Streptomyces anulatus], encoded by acmD (D6R237)
   follows step 4
3. a 3-hydroxy-4-methyl-anthranilyl-[AcmD acyl-carrier protein] + L-threonine + L-valine + 2 ATP => a 3-hydroxy-4-methyl-anthranilyl-L-threonyl-D-valyl-[AcmD acyl-carrier protein] + 2 ADP + 2 phosphate + 2 H+ (EC 6.3.1.-; RXN-17076)
   enzyme: 3-hydroxy-4-methyl-anthranilate pentapeptide lactone synthase [Streptomyces anulatus], encoded by acmB (D6R239)
4. 2 S-adenosyl-L-methionine + a 3-hydroxy-4-methyl-anthranilyl-L-threonyl-D-valyl-[AcmD acyl-carrier protein] + L-valine + L-proline + glycine + 3 ATP => 3-hydroxy-4-methyl-anthranilate pentapeptide lactone + 2 S-adenosyl-L-homocysteine + a holo-[AcmD acyl-carrier protein] + 3 ADP + 3 phosphate + 5 H+ (EC 6.3.1.-; RXN-17073)
   enzyme: 3-hydroxy-4-methyl-anthranilate pentapeptide lactone synthase [Streptomyces anulatus], encoded by acmC (D6R240)
5. 4 3-hydroxy-4-methyl-anthranilate pentapeptide lactone + 3 oxygen => 2 actinomycin D + 6 H2O (EC 1.10.3.4; RXN-17067)
   enzyme: phenoxazinone synthase [Streptomyces antibioticus], encoded by phsA (Q53692); cofactors: Cu2+

Genes (6): acmA, sibE, acmD, acmB, acmC, phsA
